A compound

## Properties
- Formula: C16H8N2O4
- Exact mass: 292.0484
- Mol weight: 292.24

Name of this compound: 1,3-Dinitropyrene
KEGG compound C19408

## Cross-references
- CAS: 75321-20-9
- PubChem: 124490080
- ChEBI: 82456
